A biochemical reaction

## Equation
12(R)-HPETE <=> 12-OxoETE + H2O

## Compounds
* H2O (C00001, H2O)
* 12-OxoETE (C14807, C20H30O3)
* 12(R)-HPETE (C14812, C20H32O4)

## Substrate-product pairs
* 12-OxoETE / 12(R)-HPETE (RC03573)

## Pathways
* Arachidonic acid metabolism (map00590)

The reaction described above: 12(R)-HPETE hydro-lyase
KEGG reaction R13044

## Enzymes
* hydroperoxy icosatetraenoate dehydratase (EC 4.2.1.152)

## Orthologs
* hydroperoxy icosatetraenoate dehydratase/isomerase (ALOXE3, K18684): human ALOXE3
